Organism: Escherichia coli (strain K12 / MC4100 / BW2952)

Sub-pathway: L-leucine from 3-methyl-2-oxobutanoate
Step 1 of 4: 2-isopropylmalate synthase, gene leuA (BWG_0070), UniProt C4ZPZ7, EC 2.3.3.13
  3-methyl-2-oxobutanoate + acetyl-CoA + H2O = (2S)-2-isopropylmalate + CoA + H(+) [RHEA:21524]
  Cofactors: Mn(2+)
  Location: Cytoplasm
  Evidence for the pathway: by sequence model
Step 2 of 4: 3-isopropylmalate dehydratase large subunit, gene leuC (BWG_0068), UniProt C4ZPZ5, EC 4.2.1.33
  (2R,3S)-3-isopropylmalate = (2S)-2-isopropylmalate [RHEA:32287]
  Cofactors: [4Fe-4S] cluster
  Evidence for the pathway: by sequence model
Step 2 of 4: 3-isopropylmalate dehydratase small subunit, gene leuD (BWG_0067), UniProt C4ZPZ4, EC 4.2.1.33
  (2R,3S)-3-isopropylmalate = (2S)-2-isopropylmalate [RHEA:32287]
  Function: Catalyzes the isomerization between 2-isopropylmalate and 3-isopropylmalate, via the formation of 2-isopropylmaleate.
  Evidence for the pathway: by sequence model

Pathway: L-leucine biosynthesis (amino-acid biosynthesis) in Escherichia coli (strain K12 / MC4100 / BW2952).
